Curated lipid reactions of one Caenorhabditis elegans enzyme (SwissLipids):

1. 1 2-acyl-sn-glycero-3-phospho-1D-myo-inositol + 1 octadecanoyl-CoA => 1 CoA + 1 1-octadecanoyl-2-acyl-sn-glycero-3-phospho-(1D-myo-inositol) (RHEA:43965)

Name of this entry: bus-18 (Lysophosphatidylinositol acyltransferase 10, Q20800), Caenorhabditis elegans.